Pathway figure: Interaction among MCP-1/CCR2 signaling, TLR4, and GSK3B in ethanol-induced neuroinflammation
Paper: Role of MCP-1 and CCR2 in ethanol-induced neuroinflammation and neurodegeneration in the developing brain. Kai Zhang, et al. J Neuroinflammation. 2018;15:197. PMC6034273, F10
Possible Homo sapiens genes, matched automatically to the figure's text: CCR2, TLR4, MYD88, GSK3B, IL6

Caption: The interaction among MCP-1/CCR2 signaling, TLR4, and GSK3β in ethanol-induced neuroinflammation. EtOH may stimulate TLR4 and possibly CCR2, and activate the downstream effectors, such as TRIF and MyD88. Active TLR4 may also activate GSK3β which may further stimulate TLR4 pathway. As a result, the activation of TRIF, MyD88, and GSK3β stimulates transcription factors which upregulate the expression of proinflammatory cytokines and chemokines (e.g., TNF-α, IL6, and MCP-1). The released MCP-1 interacts with CCR2 and further activates TLR4 and GSK3β; the positive feedback loop intensifies the neuroinflammation that is toxic to neurons in the developing CNS
